Pathway analysis of altered metabolites upon paroxetine treatment
Metabolite profiling of antidepressant drug action reveals novel drug targets beyond monoamine elevation. C Webhofer, et al. Transl Psychiatry. 2011 Dec;1(12):e58. PMC3309495, F2

Pathway analysis of altered metabolites upon paroxetine treatment. Common targets and regulators of significant metabolites were identified by a conservative hypergeometric test expression analysis systematic explorer (EASE), score<0.05. Metabolites and targets/regulators were clustered into energy metabolism, amino acid metabolism and hormone signaling pathways. Green: metabolites, red: proteins, yellow: cellular processes, orange: functional classes.

Text mining of the figure suggests these Homo sapiens genes: UCHL1, GYS2, GCK, AGT, DPP4
